Relations of Homo sapiens PRKN in PhosphoSitePlus, through Pathway Commons

PRKN has its phosphorylation controlled by ABL1 [PMID 20823226]; CDK5 [PMID 15557340, 17327227, 22724072, 25216678, 34990728, 35256949]; CSNK1A1 [PMID 15557340, 23256036, 26148234, 26387737, 35256949]; MAPK14 [PMID 15557340, 17327227, 22724072, 25216678, 34990728, 35256949]; MTOR [PMID 35191952]; PINK1 [PMID 22724072, 23256036, 23754282, 23953109, 24647965, 24660806 and 24 more]; PLK1 [PMID 15557340, 26148234, 26387737, 35256949]; PRKAA1 [PMID 23256036, 31358971, 37716354]; ULK1 [PMID 33827825, 35642724].